Discovery of Anthelmintic Drug Targets and Drugs Using Chokepoints in Nematode Metabolic Pathways
Discovery of Anthelmintic Drug Targets and Drugs Using Chokepoints in Nematode Metabolic Pathways. Christina M. Taylor, et al. PLoS Pathog. 2013 Aug;9(8):e1003505. PMC3731235, F8

Chokepoint reactions (chokepoint enzymes, with its substrate and product) are highlighted in red. A. Pathway Maps for Steroid Hormone Biosynthesis (ko00140). Chokepoint enzyme 1.3.99.5 is involved in a chokepoint reaction in this pathway. 5α-Androstane-3,17-dione (C00674) and 5α-Dihydro-testosterone (C03917) are chokepoint compounds. Azelic acid (drug-like compound 7, DB00548) targets 3-oxo-5-alpha-steroid 4-dehydrogenase (EC 1.3.99.5) as well as other targets. Exposing C. elegans to azelic acid led to a movement-impaired phenotype. B. Pathway Maps for Tryptophan Metabolism (ko00380). Enzyme 4.1.1.28 is involved in a chokepoint reaction in this pathway. 5-Hydroxykynurenamine (C05638), Serotonin (C00780), and Trypamine (C00398) are chokepoint compounds. Carbidopa (drug-like compound 2, DB00190) targets DOPA decarboxylase (EC 4.1.1.28). Exposing C. elegans to carbidopa produced a movement-impaired phenotype.
